Reaction: 5-hydroxy-3-[(3aS,4S,5R,7aS)-7a-methyl-1,5-dioxo-octahydro-1H-inden-4-yl]propanoyl-CoA (MNXM1091990) + FAD (MNXM1364149) = (2E)-3-[(3aS,4S,5R,7aS)-5-hydroxy-7a-methyl-1-oxo-octahydro-1H-inden-4-yl]prop-2-enoyl-CoA (MNXM1093176) + FADH2 (MNXM1105762)
Not balanced or not checked.

The same reaction in each source database:
- BiGG: Flavin adenine dinucleotide reduced + (2E)-3-[(3aS,4S,5R,7aS)-5-hydroxy-7a-methyl-1-oxo-octahydro-1H-inden-4-yl]prop-2-enoyl-CoA = Flavin adenine dinucleotide oxidized + 5-hydroxy-3-[(3aS,4S,5R,7aS)-7a-methyl-1,5-dioxo-octahydro-1H-inden-4-yl]propanoyl-CoA

Names: MNXR87739

Source identifiers: BiGG FADE30
MetaNetX MNXR157280
